Caption: Polyhydroxybutyrate (PHB) synthesis pathway from acetyl-CoA and some of their related regulatory circuits. Under starvation conditions (nitrogen and phosphorus deficiency), overall reduction in the rate of protein synthesis is observed. The electron transfer activity is downregulated and ATP production decreases, resulting in an increased NADPH pool that favors the accumulation of the storage compound PHB. However, the synthesis of certain proteins required for acclimation process is enhanced upon nutrient limitation. Iron presence is required for the upregulation of at least one of these proteins (alkaline phosphatase enzyme). PHB precursors in bold in dark boxes. Related metabolic processes in bold in medium-color boxes. Critical enzymes in light-color boxes. Red lines indicate negative regulatory effects. Abbreviations: Acetil-CoA Acetil coenzima A, TCA cycle Citric acid cycle, HSCoA Coenzyme A, NADPH+H+ Reduced nicotinamide adenine dinucleotide phosphate, NADP+ Nicotinamide adenine dinucleotide phosphate, ATP Adenosine triphosphate.
Paper: Accumulation of PHA in the Microalgae Scenedesmus sp. under Nutrient-Deficient Conditions. Gabriela García, et al. Polymers (Basel). 2021 Jan;13(1):131. PMC7795905, F1
Pathway figure: Polyhydroxybutyrate (PHB) synthesis pathway from acetyl-CoA and some of their related regulatory circuits
